Text mining of the figure suggests these Homo sapiens genes: NEDD4L, MTOR, SAG, CRTC1, RPTOR

Caption: Model of FTY720-induced transporter endocytosis in yeast and human cells. (A) In yeast, exogenously supplied FTY720 molecules insert into the plasma membrane, thereby causing a decrease of the intrinsic activity of nutrient transporters, including amino acid permeases. The resulting decrease of nutrient uptake causes inhibition of the TORC1 kinase complex. This elicits activation of an unknown mechanism which then somehow stimulates the ability of the α-arrestin-family adaptor proteins and the Rsp5 ubiquitin ligase to promote permease ubiquitylation, triggering permease sorting into the endocytic pathway. (B) In mammalian cells, mTORC1 is regulated by nutrient availability and growth factors (GF). Addition of FTY720 similarly alters the inherent activity of nutrient transporters, including LAT1/SLC7A5, thereby causing mTORC1 inhibition. This reduced mTORC1 signaling contributes to stimulation of a mechanism involving a PP2A phosphatase which can activate a machinery, possibly dependent on ubiquitin, which promotes the endocytosis of nutrient transporters, including LAT1/SLC7A5. The signaling pathway responding to GFs also influences the cell-surface stability of nutrient transporters by regulating both mTORC1 and the PP2A-dependent mechanism under mTORC1 control. The presence of FTY720 inhibits both GF-dependent functions (via a mechanism involving a PP2A phosphatase), thereby contributing further to stimulation of transporter endocytosis.
Paper: FTY720-induced endocytosis of yeast and human amino acid transporters is preceded by reduction of their inherent activity and TORC1 inhibition. Céline Barthelemy, et al. Sci Rep. 2017;7:13816. PMC5653847, F8
Pathway figure: Model of FTY720-induced transporter endocytosis in yeast and human cells
